A KEGG ortholog group

## Pathways
Complement and coagulation cascades (map04610)

Name of this ortholog: V-set and immunoglobulin domain-containing protein 4
KEGG ortholog K19822
Symbol: VSIG4, CRIg

## Genes in model organisms
Homo sapiens (human): VSIG4
Mus musculus (house mouse): Vsig4
Rattus norvegicus (rat): Vsig4

## References
Wiesmann C et al. Structure of C3b in complex with CRIg gives insights into regulation of complement activation. Nature 444:217-20 (2006) doi:10.1038/nature05263
Vogt L1 et al. VSIG4, a B7 family-related protein, is a negative regulator of T cell activation. J Clin Invest 116:2817-26 (2006) doi:10.1172/JCI25673
